PTPRZ1: pathway-derived functional interactions
Reactome functional interaction network. Organism: Homo sapiens.

- PTPRZ1 acts on [catalysis, same complex, shared input] MDK, PTN.
- PTPRZ1 is functionally linked, without direction, to [catalysis, inhibition] ALK.
- PTPRZ1 is functionally linked, without direction, to [same complex, shared input] IL34.